Therapeutic targets for brain injury for nanoparticle mediated drug delivery
Nanoparticle-Based Technology Approaches to the Management of Neurological Disorders. Tao Ming Sim, et al. Int J Mol Sci. 2020 Sep;21(17):6070. PMC7503838, F11

Therapeutic targets for brain injury for nanoparticle mediated drug delivery. Brain injury leads to a cascade of secondary damage events (denoted in grey boxes). These secondary injuries are potential targets for therapeutics where NP delivery may be useful. Potential intervention strategies are highlighted with red/green/blue font where inhibitors/blocking agents are in red, neuroprotective agents via pathway modulation in green, and targeting ligands in blue. Reproduced from [], with permission from John Wiley and Sons, 2017.

Automatic matches of the figure's words to Homo sapiens gene names (unchecked): NPS, BDNF, EPO
